Category: rhodopsin
Organism: Homo sapiens
Source: Almen2009, functional category of intercellular communication
Parent category: receptor

Members (253):
ACKR1, ACKR2, ACKR3, ACKR4, ADORA2A, ADORA2B, ADORA3, ADRA1B, ADRA1D, ADRA2B, ADRA2C, ADRB1, ADRB2, ADRB3, AGTR2, APLNR, AVPR1B, BDKRB1, BDKRB2, BRS3, C3AR1, C5AR1, C5AR2, CCKAR, CCR1, CCR10, CCR3, CCR4, CCR6, CCR7, CCR8, CCR9, CCRL2, CHRM1, CHRM3, CHRM5, CMKLR1, CMKLR2, CNR1, CNR2, CX3CR1, CXCR1, CXCR2, CXCR3, CXCR4, CXCR5, CXCR6, CYSLTR1, CYSLTR2, DRD1
DRD2, DRD3, DRD4, DRD5, EDNRA, EDNRB, F2R, F2RL1, F2RL2, F2RL3, FFAR1, FFAR2, FFAR3, FFAR4, FPR1, FPR2, FPR3, FSHR, GALR1, GALR2, GALR3, GHSR, GNRHR, GNRHR2, GPBAR1, GPR101, GPR119, GPR12, GPR132, GPR135, GPR139, GPR146, GPR148, GPR15, GPR150, GPR151, GPR152, GPR153, GPR162, GPR17, GPR171, GPR173, GPR174, GPR176, GPR18, GPR182, GPR183, GPR19, GPR20, GPR21
GPR22, GPR25, GPR26, GPR27, GPR3, GPR31, GPR32, GPR33, GPR34, GPR37, GPR37L1, GPR39, GPR4, GPR42, GPR50, GPR52, GPR55, GPR61, GPR62, GPR63, GPR65, GPR75, GPR78, GPR82, GPR83, GPR84, GPR85, GPR87, GPR88, GRPR, HCAR1, HCAR3, HCRTR1, HCRTR2, HRH1, HRH3, HRH4, HTR1A, HTR1B, HTR1D, HTR1E, HTR1F, HTR2A, HTR2B, HTR2C, HTR5A, HTR6, KISS1R, LGR4, LGR6
LHCGR, LPAR2, LPAR4, LPAR6, LTB4R, LTB4R2, MAS1, MAS1L, MC1R, MC2R, MC3R, MC4R, MC5R, MCHR1, MCHR2, MLNR, MRGPRD, MRGPRF, MRGPRG, MRGPRX2, MRGPRX3, MRGPRX4, MTNR1A, MTNR1B, NMBR, NMUR1, NMUR2, NPBWR1, NPBWR2, NPFFR1, NPFFR2, NPSR1, NPY1R, NPY2R, NPY4R, NPY6R, NTSR1, NTSR2, OPN1LW, OPN1MW, OPN1SW, OPN3, OPN5, OPRD1, OPRK1, OPRL1, OPRM1, OXER1, OXGR1, OXTR
P2RY1, P2RY10, P2RY12, P2RY13, P2RY14, P2RY2, P2RY4, P2RY6, P2RY8, PRLHR, PROKR1, PROKR2, PTAFR, PTGDR, PTGDR2, PTGER1, PTGER2, PTGER4, PTGFR, QRFPR, RGR, RHO, RRH, RXFP2, RXFP3, RXFP4, S1PR1, S1PR2, S1PR3, S1PR4, S1PR5, SSTR1, SSTR2, SSTR3, SSTR4, SSTR5, SUCNR1, TAAR1, TAAR2, TAAR3P, TAAR5, TAAR6, TAAR8, TAAR9, TACR1, TACR2, TACR3, TBXA2R, TMIGD3, TRHR
TSHR, UTS2R, XCR1